Reduced_model (GINsim logical model, repository yitong-sun/BI8040_2020)

Publication: PMID 15077139, PMID 17301840

The proposed model is recapitulating our understanding of cell fate decision between survival (with NF-kB activation), apoptosis (with Casp3 activation) and non-apoptotic ell death, including the main actors involved in these process.

Warning: This model is generic and does not intend to be exhaustive but gives a first simplified and basic overview of the processes leading to the different cell fates.

The idea of this model is based on several comments read in articles. Among them:
- Intensity of insult might be at the origin or either apoptosis or necrosis (Chiarugi A., 2005, FASEB, 19 (13): 1783-8)
- The decision to trigger apoptosis or necrosis does not depend on one single commitment point but rather a series of subroutines deciding at different points how to die (Nicotera P, Melino G., 2004, Oncogene, 23 (16): 2757-65)
- "Complex II only initiates apoptosis when complex-I mediated activation of NFkB is too low to induce sufficient levels of antiapoptotic proteins such as XIAP and FLIPL" (Festjens et al. 2007, Cell death Diff)
- ...


Species
- FASL: levels 0-1; fixed
- TNF: levels 0-1; fixed
- RIP1: levels 0-1
- NFkB: levels 0-1
- CASP8: levels 0-1
- ROS: levels 0-1
- ATP: levels 0-1
- MPT: levels 0-1
- MOMP: levels 0-1
- cIAP: levels 0-1
- CASP3: levels 0-1
- NonACD: levels 0-1
- Apoptosis: levels 0-1
- Survival: levels 0-1

Logical rules
- RIP1: level 1 if active inputs are exactly {TNF}; level 1 if active inputs are exactly {FASL, TNF}; otherwise 0
   inputs: FASL (activates), CASP8 (inhibits), TNF (activates)
- NFkB: level 1 if active inputs are exactly {RIP1, cIAP}; otherwise 0
   inputs: RIP1 (activates), CASP3 (inhibits), cIAP (activates)
- CASP8: level 1 if active inputs are exactly {CASP3}; level 1 if active inputs are exactly {TNF, CASP3}; level 1 if active inputs are exactly {FASL, CASP3}; level 1 if active inputs are exactly {FASL, TNF, CASP3}; otherwise 0
   inputs: FASL (activates), NFkB (inhibits), CASP3 (activates), TNF (activates)
- ROS: level 1 if active inputs are exactly {MPT}; level 1 if active inputs are exactly {RIP1}; level 1 if active inputs are exactly {RIP1, MPT}; otherwise 0
   inputs: NFkB (inhibits), RIP1 (activates), MPT (activates)
- ATP: level 1 if active inputs are exactly {}; otherwise 0
   inputs: MPT (inhibits)
- MPT: level 1 if active inputs are exactly {ROS}; otherwise 0
   inputs: ROS (activates), NFkB (inhibits)
- MOMP: level 1 if active inputs are exactly {MPT}; level 1 if active inputs are exactly {CASP8}; level 1 if active inputs are exactly {CASP8, MPT}; level 1 if active inputs are exactly {NFkB, MPT}; level 1 if active inputs are exactly {NFkB, CASP8, MPT}; otherwise 0
   inputs: CASP8 (activates), NFkB (inhibits), MPT (activates)
- cIAP: level 1 if active inputs are exactly {cIAP}; level 1 if active inputs are exactly {NFkB}; level 1 if active inputs are exactly {NFkB, cIAP}; otherwise 0
   inputs: MOMP (inhibits), NFkB (activates), cIAP (activates)
- CASP3: level 1 if active inputs are exactly {ATP, MOMP}; otherwise 0
   inputs: MOMP (activates), ATP (activates)
- NonACD: level 1 if active inputs are exactly {}; otherwise 0
   inputs: ATP (inhibits)
- Apoptosis: level 1 if active inputs are exactly {CASP3}; otherwise 0
   inputs: CASP3 (activates)
- Survival: level 1 if active inputs are exactly {NFkB}; otherwise 0
   inputs: NFkB (activates)